Relations of Homo sapiens ECSIT in Comparative Toxicogenomics Database, through Pathway Commons
This database curates links between chemicals and genes. Its gene-to-gene pairs are inferred by rule, often only because both genes are linked to the same chemical, so the cited papers may not show a direct effect.

ECSIT is affected by CGP 52608 [PMID 28238834]; N(alpha)-methyl-L-tryptophan [PMID 31054353]; Selenium [PMID 19244175]; Vitamin E [PMID 19244175]; aristolochic acid A [PMID 33212167]; benzo[a]pyrene [PMID 27901495]; cisplatin [PMID 27392435]; cyclosporin A [PMID 27989131]; disodium selenite [PMID 18175754]; ivermectin [PMID 32959892]; obeticholic acid [PMID 27939613]; selenomethionine [PMID 17222674]; tert-butyl hydroperoxide [PMID 15336504].
ECSIT is in a complex with RORA.